One subsystem of Casini2022 - Methanothermobacter marburgensis Marburg (BioModels MODEL2211290003), a genome-scale metabolic model of Methanothermobacter marburgensis str. Marburg: 9 reactions and 7 genes.

- H2O + Diphosphate ⇌ Intracellular proton, H+_c + 2 Phosphate in the cytosol. Ppa: Inorganic diphosphatase (EC 3.6.1.1), encoded by ISG34_03545. KEGG R00004.
- H2O + Inorganic triphosphate ⇌ Intracellular proton, H+_c + Phosphate + Diphosphate in the cytosol. Ppa: Inorganic triphosphatase (EC 3.6.1.25), encoded by ISG34_03545. KEGG PPA2.
- CO2 + H2O ⇌ Intracellular proton, H+_c + Bicarbonate in the cytosol. HCO3 equilibration reaction/Carbonic Anhydrase (EC 4.2.1.1), encoded by ISG34_00830. KEGG R10092.
- L-Cysteine + H2O ⇌ Hydrogen sulfide + Ammonia + Pyruvate + Intracellular proton, H+_c in the cytosol. Cysteine Desulfhydrase or L-cysteine desulfidase (EC 4.4.1.28), no gene assigned. KEGG R00782.
- 3 Intracellular proton, H+_c + reduced ferredoxin + Hydroxylamine, NH2OH → H2O + oxidized ferredoxin + Ammonia in the cytosol. hcp: Hydroxylamine reductase (ferredoxin) (EC 1.7.99.1), encoded by ISG34_00195. KEGG R00284.
- D-Glucose 6-phosphate, D-glucopyranose 6-phosphate → 1D-myo-Inositol 1-phosphate, Inositol 1-phosphate in the cytosol. Ino1: inositol-3-phosphate synthase (EC 5.5.4.1), encoded by ISG34_07345. KEGG R07324.
- H2O + 1D-myo-Inositol 1-phosphate, Inositol 1-phosphate ⇌ Myo-Inositol + Phosphate in the cytosol. SuhB: inositol monophosphatase, Myo-inositol 1-phosphatase (EC 3.1.3.25), encoded by ISG34_06230. KEGG R01185.
- UDPG, UDP-glucose, UDP-D-glucose ⇌ UDP-alpha-D-galactose, UDP-galactose in the cytosol. GalE: UDP-glucose 4-epimerase (EC 5.1.3.2), encoded by ISG34_03875 or ISG34_05000. KEGG R00291.
- UDP-alpha-D-galactose, UDP-galactose ⇌ UDP-D-galacto-1,4-furanose, UDP-?-D-galactofuranose in the cytosol. UDP-galactopyranose mutase (EC 5.4.99.9), no gene assigned. KEGG R00505.

Genes: ISG34_03545, ISG34_07345, ISG34_06230, ISG34_03875, ISG34_05000, ISG34_00830, ISG34_00195

Subsystem: Small molecular reactions